MNXR95955: L-arginine transport in via sodium symport

Reaction: Na(+) (MNXM27) [side 1] + L-arginine (MNXM739527) [side 1] = Na(+) (MNXM27) [side 2] + L-arginine (MNXM739527) [side 2]
Mass and charge balanced. Transport between compartments.

The same reaction in each source database:
- BiGG ARGt4 (L-arginine transport in via sodium symport): L-Arginine [cytosol] + Sodium [cytosol] = L-Arginine [extracellular] + Sodium [extracellular]
- VMH ARGt4: Sodium [extracellular] + L-arginine [extracellular] => Sodium [cytosol] + L-arginine [cytosol]
